Apoc1 (MGI:MGI:88053)
GO-CAM causal activity model. Organism: Mus musculus.

Annotated activities:
- Apoc1 acts causally upstream of or within cholesterol metabolic process [mutant phenotype: PMID 7848292]
- Apoc1 acts causally upstream of or within triglyceride metabolic process [mutant phenotype: PMID 7848292]